Regulon: T-box(Phe) regulon
Species: Clostridium sp. OhILAs
Database: RegPrecise 3
Biological process: Amino acid metabolism
Effector: Phe-tRNA
Regulator family: RF00230
Regulog: T-box(Phe) - Clostridiaceae
Regulator type: RNA regulatory element
Size: 2 genes in 1 operons
Method: comparative genomics reconstruction; positions are relative to the first gene's start codon

Regulated operons:
- pheS-pheT. Element: AACAAAAGCGTAGAA... at -397 (score 118.2). Genes: pheS (Clos_1972): Phenylalanyl-tRNA synthetase alpha chain (EC 6.1.1.20); pheT (Clos_1971): Phenylalanyl-tRNA synthetase beta chain (EC 6.1.1.20).
